arecaidine
organism not stated, Comparative Toxicogenomics Database, MeSH C015688

Interactions in context:
- arecaidine binds to and results in increased activity of CHRM2 protein (PMID 15251036)
